A KEGG ortholog group

[Functional classification]
  KEGG Orthology (KO) > Not Included in Pathway or Brite > Poorly characterized > Function unknown

The ortholog described above: uncharacterized protein
KEGG ortholog K09910

[Genes in model organisms]
  Escherichia coli K-12 MG1655: yacL

[Cross-references]
  COG: COG3112
